The Artificial Tyroserleutide Transporter (ATT or 5F-C12) Family (TC 1.D.273)

Transporter Classification Database family. Class 1: Channels/Pores; subclass 1.D: Non-Ribosomally Synthesized Channels.

The Artificial Tyroserleutide Transporter (ATT or 5F-C12) Family Peptide transporters are integral membrane proteins responsible for the cellular uptake of dipeptides and tripeptides from the extracellular environment. They play pivotal roles in nutrient absorption, antigen presentation, and cellular signaling. Despite their functions, the development of artificial peptide transporters capable of efficiently transporting charge-neutral peptides, which are highly polar and prone to aggregation, remains a challenge. Luo et al. 2025 introduced a novel class of peptide transporters involving the integration of anion and cation transport functionalities. Notably, 5F-C12, which functions as a molecular tweezer, forms a stable 1:1 complex with the charge-neutral peptide tyroserleutide, an anticancer agent currently in Phase III clinical trials. It actively facilitates its transmembrane transport by shielding it from the membrane's hydrophobic core, achieving an EC50 value of 7.5 μM. 5F-C12 could enhance the peptide's bioavailability and exhibit a pronounced enhanced anticancer effect against MCF-7 breast cancer cells both in vitro and in vivo (Luo et al. 2025).